Organism: Lactobacillus plantarum WCFS1
Source: RegPrecise 3
Regulator type: RNA regulatory element
Size: 3 genes in 1 operons
Method: comparative genomics reconstruction; positions are relative to the first gene's start codon

Regulated operons:
- lp_2077-lp_2076-lp_2075. Element: AATCAGTTGCAATTA... at -265 (score 125.5). Genes: lp_2077: ABC-type anion transport system, duplicated permease component; lp_2076: ABC-type nitrate/sulfonate/bicarbonate transport system, ATPase component; lp_2075: Cell envelope-associated transcriptional attenuator LytR-CpsA-Psr, subfamily F2 (as in PMID19099556).

Regulon: ykoK regulon
Biological process: Magnesium homeostasis
Effector: Magnesium ion, (Mg2+)
Regulator family: RF00380
Regulog: ykoK - Lactobacillaceae
